Proposed model
STAT3 inhibitor sensitized KRAS-mutant lung cancers to RAF inhibitor by activating MEK/ERK signaling pathway. Zhenlin Wang, et al. Aging (Albany NY). 2019 Sep 15;11(17):7187-7196. PMC6756870, Figure 6

Proposed model. Pictures showing that AZ628 and BP-1-102 combination inhibits RAS-mutant lung cancer cells by markedly abrogating MEK/ERK signaling pathway activation.

Automatic matches of the figure's words to Homo sapiens gene names (unchecked): MAP2K1, MAP2K2, ARAF, MAPK1, RAF1, BRAF, HRAS, KRAS, NRAS, STAT3, MAPK3
